Ier3ip1 mouse PMID:36322741
Organism: Mus musculus
Type: Gene Ontology causal activity model

Steps, upstream to downstream:
1. activity of Ier3ip1 [PMID 36322741]
   is causally upstream of or within glucose homeostasis [PMID 36322741]

2. activity of Ier3ip1 [PMID 36322741]
   is causally upstream of or within insulin metabolic process [PMID 36322741]

3. activity of Ier3ip1 [PMID 36322741]
   is causally upstream of or within endoplasmic reticulum organization [PMID 36322741]

4. activity of Ier3ip1 [PMID 36322741]
   is causally upstream of or within gene expression [PMID 36322741]

5. activity of Ier3ip1 [PMID 36322741]
   is causally upstream of or within type B pancreatic cell differentiation [PMID 36322741]

6. activity of Ier3ip1 [PMID 36322741]
   is causally upstream of or within negative regulation of apoptotic process [PMID 36322741]

7. activity of Ier3ip1 [PMID 36322741]
   is causally upstream of or within negative regulation of cell population proliferation [PMID 36322741]

8. activity of Ier3ip1 [PMID 36322741]
   is causally upstream of or within step 9 (cell maturation) [PMID 36322741]

9. cell maturation
   occurs in: type B pancreatic cell [PMID 36322741]

10. activity of Ier3ip1 [PMID 36322741]
   is causally upstream of or within step 11 (chromatin organization) [PMID 36322741]

11. chromatin organization
   occurs in: type B pancreatic cell [PMID 36322741]

Gene products: Ier3ip1